Candidate Homo sapiens genes, from OCR of the figure and alias matching: NEFL, STAT3, APP, AAAS, AAA1

Caption: Molecular mechanism underlying how miR-7a alleviates neuropathic pain. miR-7a could specifically target NEFL and inhibit NEFL expression to inactivate the STAT3 signaling pathway, thus ameliorating neuropathic pain.NEFL: neurofilament light polypeptide; STAT3: signal transducer and activator of transcription.
Paper: MicroRNA-7a ameliorates neuropathic pain in a rat model of spinal nerve ligation via the neurofilament light polypeptide-dependent signal transducer and activator of transcription signaling pathway. Feng-Rui Yang, et al. Mol Pain. 2019;15:1744806919842464. PMC6537231, F7
Pathway figure: Molecular mechanism underlying how miR-7a alleviates neuropathic pain
